Reaction: NADH + H(+) + isoprene + O2 = (3R)-3,4-epoxy-3-methylbut-1-ene + NAD(+) + H2O
Mass and charge balanced.
Compounds:
- NADH (MNXM10; chebi:57945), C21H27N7O14P2, charge -2, SMILES NC(=O)C1=CN([C@@H]2O[C@H](COP(=O)([O-])OP(=O)([O-])OC[C@H]3O[C@@H](N4C=NC5=C4N=CN=C5N)[C@H](O)[C@@H]3O)[C@@H](O)[C@H]2O)C=CC1
- H(+) (MNXM1; mnx:PROTON), H, charge 1, SMILES [H+]
- isoprene (MNXM3288; chebi:35194), C5H8, charge 0, SMILES C=CC(=C)C
- O2 (MNXM735438; chebi:15379), O2, charge 0, SMILES O=O
- (3R)-3,4-epoxy-3-methylbut-1-ene (MNXM162723; chebi:131720), C5H8O, charge 0, SMILES C=C[C@]1(C)CO1
- NAD(+) (MNXM8; chebi:57540), C21H26N7O14P2, charge -1, SMILES NC(=O)C1=CC=C[N+]([C@@H]2O[C@H](COP(=O)([O-])OP(=O)([O-])OC[C@H]3O[C@@H](N4C=NC5=C4N=CN=C5N)[C@H](O)[C@@H]3O)[C@@H](O)[C@H]2O)=C1
- H2O (WATER; mnx:WATER), H2O, charge 0, SMILES [H]O[H]

The same reaction in each source database:
- MetaCyc: isoprene + dioxygen + NADH + H+ => (3R)-3,4-epoxy-3-methylbut-1-ene + H2O + NAD+
- ModelSEED: NADH + O2 + H+ + Isoprene = H2O + NAD + (3R)-3,4-epoxy-3-methylbut-1-ene

Names: alkene monooxygenase
EC numbers: 1.14.13.69 (alkene monooxygenase)
Source identifiers: MetaCyc RXN-17591, ModelSEED rxn44190
MetaNetX MNXR121023
